Pathway: glycolysis
Organism: Streptomyces coelicolor (strain ATCC BAA-471 / A3(2) / M145)

Class: Carbohydrate degradation

Sub-pathway: D-glyceraldehyde 3-phosphate and glycerone phosphate from D-glucose
Step 2 of 4: Glucose-6-phosphate isomerase 1, gene pgi1 (SCO6659), UniProt O88015, EC 5.3.1.9
  alpha-D-glucose 6-phosphate = beta-D-fructose 6-phosphate [RHEA:11816]
  Location: Cytoplasm
  Function: Catalyzes the reversible isomerization of glucose-6-phosphate to fructose-6-phosphate.
  Evidence for the pathway: by sequence model
Step 2 of 4: Glucose-6-phosphate isomerase 2, gene pgi2 (SCO1942), UniProt Q9Z523, EC 5.3.1.9
  alpha-D-glucose 6-phosphate = beta-D-fructose 6-phosphate [RHEA:11816]
  Location: Cytoplasm
  Function: Catalyzes the reversible isomerization of glucose-6-phosphate to fructose-6-phosphate.
  Evidence for the pathway: by sequence model
Step 3 of 4: Pyrophosphate--fructose 6-phosphate 1-phosphotransferase, gene pfkA1 (SCO2119), UniProt O08333, EC 2.7.1.90
  beta-D-fructose 6-phosphate + diphosphate = beta-D-fructose 1,6-bisphosphate + phosphate + H(+) [RHEA:13613]
  Cofactors: Mg(2+)
  Regulation: Non-allosteric.
  Location: Cytoplasm
  Function: Catalyzes the phosphorylation of D-fructose 6-phosphate, the first committing step of glycolysis. Uses inorganic phosphate (PPi) as phosphoryl donor instead of ATP like common ATP-dependent phosphofructokinases (ATP-PFKs), which renders the reaction reversible, and can thus function both in glycolysis and gluconeogenesis. Consistently, PPi-PFK can replace the enzymes of both the forward (ATP-PFK) and reverse (fructose-bisphosphatase (FBPase)) reactions.
  Evidence for the pathway: by sequence model
Step 3 of 4: ATP-dependent 6-phosphofructokinase 2, gene pfkA2 (SCO5426), UniProt Q9L1L8, EC 2.7.1.11
  beta-D-fructose 6-phosphate + ATP = beta-D-fructose 1,6-bisphosphate + ADP + H(+) [RHEA:16109] PMID:9055413
  Cofactors: Mg(2+)
  Regulation: Allosterically inhibited by phosphoenolpyruvate.
  Location: Cytoplasm
  Function: Catalyzes the phosphorylation of D-fructose 6-phosphate to fructose 1,6-bisphosphate by ATP, the first committing step of glycolysis.
  Evidence for the pathway: by sequence model
Step 3 of 4: ATP-dependent 6-phosphofructokinase 3, gene pfkA3 (SCO1214), UniProt Q9FC99, EC 2.7.1.11
  beta-D-fructose 6-phosphate + ATP = beta-D-fructose 1,6-bisphosphate + ADP + H(+) [RHEA:16109]
  Cofactors: Mg(2+)
  Location: Cytoplasm
  Evidence for the pathway: by sequence model
Step 4 of 4: Fructose-bisphosphate aldolase, gene fba (SCO3649), UniProt Q9X8R6, EC 4.1.2.13
  beta-D-fructose 1,6-bisphosphate = D-glyceraldehyde 3-phosphate + dihydroxyacetone phosphate [RHEA:14729]
  Cofactors: Zn(2+)

Sub-pathway: D-glyceraldehyde 3-phosphate from glycerone phosphate
Step 1 of 1: Triosephosphate isomerase, gene tpiA (SCO1945), UniProt Q9Z520, EC 5.3.1.1
  D-glyceraldehyde 3-phosphate = dihydroxyacetone phosphate [RHEA:18585] PMID:26206330
  Location: Cytoplasm
  Evidence for the pathway: by sequence model

Sub-pathway: pyruvate from D-glyceraldehyde 3-phosphate
Step 1 of 5: Glyceraldehyde-3-phosphate dehydrogenase, gene gap (SCO1947), UniProt Q9Z518, EC 1.2.1.12
  D-glyceraldehyde 3-phosphate + phosphate + NAD(+) = (2R)-3-phospho-glyceroyl phosphate + NADH + H(+) [RHEA:10300]
  Regulation: Resistant to pentalenolactone.
  Location: Cytoplasm
  Function: Catalyzes the oxidative phosphorylation of glyceraldehyde 3-phosphate (G3P) to 1,3-bisphosphoglycerate (BPG) using the cofactor NAD. The first reaction step involves the formation of a hemiacetal intermediate between G3P and a cysteine residue, and this hemiacetal intermediate is then oxidized to a thioester, with concomitant reduction of NAD to NADH. The reduced NADH is then exchanged with the second NAD, and the thioester is attacked by a nucleophilic inorganic phosphate to produce BPG.
  Evidence for the pathway: curator inference
Step 2 of 5: Phosphoglycerate kinase, gene pgk (SCO1946), UniProt Q9Z519, EC 2.7.2.3
  (2R)-3-phosphoglycerate + ATP = (2R)-3-phospho-glyceroyl phosphate + ADP [RHEA:14801]
  Location: Cytoplasm
Step 3 of 5: 2,3-bisphosphoglycerate-dependent phosphoglycerate mutase, gene gpmA (SCO4209), UniProt P33158, EC 5.4.2.11
  (2R)-2-phosphoglycerate = (2R)-3-phosphoglycerate [RHEA:15901]
  Function: Catalyzes the interconversion of 2-phosphoglycerate and 3-phosphoglycerate.
  Evidence for the pathway: by sequence model
Step 3 of 5: 2,3-bisphosphoglycerate-independent phosphoglycerate mutase, gene gpmI (SCO6818), UniProt Q9L214, EC 5.4.2.12
  (2R)-2-phosphoglycerate = (2R)-3-phosphoglycerate [RHEA:15901]
  Cofactors: Mn(2+)
  Function: Catalyzes the interconversion of 2-phosphoglycerate and 3-phosphoglycerate.
  Evidence for the pathway: by sequence model
Step 4 of 5: Enolase 1, gene eno1 (SCO3096), UniProt Q9F2Q3, EC 4.2.1.11
  (2R)-2-phosphoglycerate = phosphoenolpyruvate + H2O [RHEA:10164]
  Cofactors: Mg(2+)
  Location: Cytoplasm. Secreted. Cell surface
  Evidence for the pathway: by sequence model
Step 4 of 5: Enolase 2, gene eno2 (SCO7638), UniProt Q9F3P9, EC 4.2.1.11
  (2R)-2-phosphoglycerate = phosphoenolpyruvate + H2O [RHEA:10164]
  Cofactors: Mg(2+)
  Location: Cytoplasm. Secreted. Cell surface
  Function: Catalyzes the reversible conversion of 2-phosphoglycerate (2-PG) into phosphoenolpyruvate (PEP). It is essential for the degradation of carbohydrates via glycolysis.
  Evidence for the pathway: by sequence model
